A drug

## Properties
- Formula: C17H19N5O2
- Exact mass: 325.1539
- Mol weight: 325.36

## Efficacy
- Antineoplastic, Topoisomerase II inhibitor

## Targets
- TOP2

## Class
- Antineoplastic
- DG01682  Anthracycline antineoplastic
- DG01727  Anthraquinone antineoplastic
- DG01529  Topoisomerase inhibitor
- DG01527  Topoisomerase II inhibitor

Name of this drug: Pixantrone (USAN/INN)
KEGG drug D05522
Also called: Pixuvri (TN)

## Classification
- Anatomical Therapeutic Chemical (ATC) classification > L ANTINEOPLASTIC AND IMMUNOMODULATING AGENTS > L01 ANTINEOPLASTIC AGENTS > L01D CYTOTOXIC ANTIBIOTICS AND RELATED SUBSTANCES > L01DB Anthracyclines and related substances > L01DB11 Pixantrone
- Drug groups > Antineoplastic > DG01682  Anthracycline antineoplastic > DG00704  Pixantrone
- Drug groups > Antineoplastic > DG01727  Anthraquinone antineoplastic > DG00704  Pixantrone
- Drug groups > Antineoplastic > DG01529  Topoisomerase inhibitor > DG01527  Topoisomerase II inhibitor > DG00704  Pixantrone
- Target-based classification of drugs > Enzymes > Isomerases (EC5) > DNA topoisomerase > TOP2

## Comment
- anthraquinone derivative
- ATC code: L01DB11
- Chemical structure group: DG00704

## Cross-references
- CAS: 144510-96-3
- PubChem: 47207191
- LigandBox: D05522
